4,4'-dipyridyl disulfide
Mus musculus, Comparative Toxicogenomics Database, MeSH C007542

Interactions in context:
- 4,4'-dipyridyl disulfide inhibits the reaction [5,5'-bis(8-(phenylamino)-1-naphthalenesulfonate) binds to KEAP1 protein] (PMID 15865434)
- 4,4'-dipyridyl disulfide promotes the reaction [4-(2-pyridylazo)resorcinol inhibits the reaction [Zinc binds to KEAP1 protein]] (PMID 15865434)
